Reaction: Veganoyl-ACP [side 1] = Veganoyl-ACP [side 2]
Mass and charge balanced. Transport between compartments.

The same reaction in each source database:
- BiGG: Veganoyl-ACP [model boundary] = Veganoyl-ACP [extracellular]

Names: Veganoyl-ACP exchange

Source identifiers: BiGG EX_vegACP_e
MetaNetX MNXR157225
